Relations of Homo sapiens B4GALNT3 in HumanCyc, through Pathway Commons
These relations were computed from reaction records, so a cited paper may support only one of the underlying steps.

B4GALNT3 catalyses a step that follows the step catalysed by GALE [PMID 15175331].
B4GALNT3 catalyses a step that precedes the step catalysed by NME1 [PMID 9924799]; NME2 [PMID 9924799]; NME2P1; NME3; NME4 [PMID 9098850]; NME5; NME6; NME7; RRM1 [PMID 16376858]; RRM2 [PMID 16376858]; RRM2B.
B4GALNT3 controls consumption of N-acetyl-beta-D-glucosaminide; UDP-N-acetyl-alpha-D-galactosamine(2-).
B4GALNT3 controls production of N-acetyl-beta-D-galactosaminyl-(1->4)-N-acetyl-beta-D-glucosaminyl-[protein]; UDP(3-).